Atf2: innate immunity interactions
Curated in InnateDB. Organism: Mus musculus.

- Atf2 interacts with Ighg1 (physical association; Ighg1 dna). electrophoretic mobility supershift assay, prostate cancer cell line, PMID 11466373
- Atf2 interacts with Il23a (physical association; Il23a dna). chromatin immunoprecipitation assays, macrophage, ascites, PMID 18802055
- Atf2 interacts with Il23a (transcriptional regulation; Il23a dna). chromatin immunoprecipitation assays, macrophage, ascites, PMID 19592489
- Atf2 interacts with Trac (physical association; Trac dna). chromatin immunoprecipitation assay, thymocyte, PMID 19596981
- Ppargc1a interacts with Atf2 (physical association; Ppargc1a dna). chromatin immunoprecipitation assay, preadipocyte cell line, PMID 19491401
- Rps6ka5 physically interacts with Atf2 (physical interaction). coimmunoprecipitation, epithelial cell, skin, PMID 15192015; enzymatic study, PMID 15192015